A KEGG ortholog group

## Pathways
* Phagosome (map04145)

## Functional classification
* KEGG Orthology (KO) > Brite Hierarchies > Protein families: metabolism > Peptidases and inhibitors
* Enzymes > 3. Hydrolases > 3.4  Acting on peptide bonds (peptidases) > 3.4.21  Serine endopeptidases > 3.4.21.76  this ortholog
* Peptidases and inhibitors > Serine peptidases > Family S1: chymotrypsin family

Name of this ortholog: myeloblastin
KEGG ortholog K01350
Symbol: PRTN3
EC: 3.4.21.76

## Genes in model organisms
* Homo sapiens (human): PRTN3
* Mus musculus (house mouse): Prtn3
* Rattus norvegicus (rat): Prtn3

## References
* Gabillet J et al. Proteinase 3, the autoantigen in granulomatosis with polyangiitis, associates with calreticulin on apoptotic neutrophils, impairs macrophage phagocytosis, and promotes inflammation. J Immunol 189:2574-83 (2012) doi:10.4049/jimmunol.1200600
